Organism: Yersinia pseudotuberculosis serotype IB (strain PB1/+)

Sub-pathway: glycerone phosphate from L-rhamnose
Step 1 of 3: L-rhamnose isomerase, gene rhaA (YPTS_0407), UniProt B2K1W1, EC 5.3.1.14
  L-rhamnopyranose = L-rhamnulose [RHEA:23160]
  Cofactors: Mn(2+)
  Location: Cytoplasm
  Function: Catalyzes the interconversion of L-rhamnose and L-rhamnulose.
  Evidence for the pathway: by sequence model
Step 3 of 3: Rhamnulose-1-phosphate aldolase, gene rhaD (YPTS_0406), UniProt B2K1W0, EC 4.1.2.19
  L-rhamnulose 1-phosphate = (S)-lactaldehyde + dihydroxyacetone phosphate [RHEA:19689]
  Cofactors: Zn(2+)
  Location: Cytoplasm
  Function: Catalyzes the reversible cleavage of L-rhamnulose-1-phosphate to dihydroxyacetone phosphate (DHAP) and L-lactaldehyde.
  Evidence for the pathway: by sequence model

Pathway: L-rhamnose degradation (carbohydrate degradation) in Yersinia pseudotuberculosis serotype IB (strain PB1/+).
